accessory secretory protein Asp2
KEGG ortholog K12269
Symbol: asp2

Functional classification
* KEGG Orthology (KO) > Brite Hierarchies > Protein families: signaling and cellular processes > Secretion system
* Secretion system > Sec (secretion) system > Prokaryotic Sec-SRP related proteins

Cross-references
* TC: 3.A.5.10

References
* Siboo IR et al. Characterization of the accessory Sec system of Staphylococcus aureus. J Bacteriol 190:6188-96 (2008) doi:10.1128/JB.00300-08
